Metabolic Crossroads between Cancer and Type 2 Diabetes (T2D)
The Metabolic Interplay between Cancer and Other Diseases. Anne Le, et al. Trends Cancer. ;5(12):809-821. PMC6986368, F2

Glucose from systemic circulation (green spheres) can be converted to glucose-6-phosphate and fructose-6-phosphate through the enzymes hexokinase and glucose-6-phosphate isomerase, respectively. Fructose-6-phosphate can then enter the hexosamine biosynthetic pathway or continue in glycolysis. The hexosamine biosynthetic pathway provides precursors for O-GlcNAcylation, which forms the metabolic intersection between T2D (blue circle) and cancer (yellow circle). Increased O-GlcNAcylation in T2D can lead to insulin resistance; increased O-GlcNAcylation in cancer can lead to the de novo induction of oncogenic mutations, namely KRAS. Metabolites are shown in black. Enzymes are shown in light blue. Metformin, shown in pink, is a pharmacological inhibitor used in T2D and is currently in clinical trials for cancer therapy due to its inhibition of mitochondrial complex 1, glycolysis, and glycogenesis.

Candidate Homo sapiens genes, from OCR of the figure and alias matching: KRAS, SGCG, MFAP1, OGT
